Reaction: diphosphate (MNXM11) + a farnesylated protein that ends with a CaaX sequence (MNXM164456) = (2E,6E)-farnesyl diphosphate (MNXM1363833) + a protein that ends with a CaaX sequence (MNXM166825)
Mass and charge balanced.

The same reaction in each source database:
- MetaCyc: a protein that ends with a CaaX sequence + (2E,6E)-farnesyl diphosphate => a farnesylated protein that ends with a CaaX sequence + diphosphate

Names: protein farnesyltransferase
EC numbers: 2.5.1.58 (protein farnesyltransferase)
Source identifiers: MetaCyc RXN-17573
MetaNetX MNXR121006
